Glucokinase regulatory protein (gene GCKR, UniProt Q14397, HMDBP02909, locus 2p23); also called Glucokinase regulator

Organism: Homo sapiens
Type: enzyme
General function: Involved in enzyme inhibitor activity
Specific function: Inhibits glucokinase by forming an inactive complex with this enzyme

Associated metabolites:
D-Glucose; alpha-D-Glucose; Glucose 6-phosphate

References:
PMID 15815621, PMID 15489334, PMID 8589523, PMID 9570959